POGLUT1 (Homo sapiens): relations recorded in KEGG
These relations were computed from reaction records, so a cited paper may support only one of the underlying steps.

POGLUT1 catalyses a step that follows the step catalysed by A4GALT; ABO; ALG13; ALG14; ALG5; B3GALNT1; B3GALT1; B3GALT2; B3GALT4; B3GALT5; B3GALT6; B3GAT2; B3GNT3; B3GNT5; B3GNT6; B4GALNT1; B4GALT1; B4GALT2; B4GALT4; B4GALT5; B4GALT7; B4GAT1; C1GALT1; CHPF2; CHSY1.
POGLUT1 catalyses a step that follows the step catalysed by CSGALNACT2; DPM2; EXT1; EXTL1; EXTL3; GALNT4; GBGT1; GCNT1; GCNT2; GCNT3; GCNT4; MGAT1; MGAT2; MGAT3; MGAT4B; MGAT4C; MGAT5; PIGA; PIGC; PIGH; PIGP; PIGQ; PIGY; XYLT1; XYLT2.
POGLUT1 catalyses a step that precedes the step catalysed by A4GALT; ABO; ALG13; ALG14; ALG5; B3GALNT1; B3GALT4; B3GALT5; B3GNT6; B4GALNT1; C1GALT1; CHPF2; CHSY1; CSGALNACT2; DPM2; EXT1; EXTL1; EXTL3; GALNT4; GBGT1; GCNT1; GCNT3; GCNT4; MGAT1; MGAT2.
POGLUT1 catalyses a step that precedes the step catalysed by MGAT3; MGAT4B; MGAT4C; MGAT5; PIGA; PIGC; PIGH; PIGP; PIGQ; PIGY; XYLT1; XYLT2.